Reaction: glycine:ferricytochrome-c oxidoreductase (deaminating)
KEGG reaction R00364

Equation
Glycine + H2O + 2 Ferricytochrome c <=> Glyoxylate + Ammonia + 2 Ferrocytochrome c + 2 H+

Compounds
- H2O (C00001, H2O)
- Ammonia (C00014, NH3)
- Glycine (C00037, C2H5NO2)
- Glyoxylate (C00048, C2H2O3)
- H+ (C00080, H)
- Ferricytochrome c (C00125, C42H44FeN8O8S2R4)
- Ferrocytochrome c (C00126, C42H44FeN8O8S2R4)

Substrate-product pairs
- Ferricytochrome c / Ferrocytochrome c (RC00016)
- Glycine / Glyoxylate (RC00018)
- Ammonia / Glycine (RC02834)

Pathways
- Glycine, serine and threonine metabolism (map00260)
- Metabolic pathways (map01100)

Enzymes
- glycine dehydrogenase (cytochrome) (EC 1.4.2.1)

Cross-references
- RHEA: 16912
